Automatic matches of the figure's words to Homo sapiens gene names (unchecked): IL17A, MSC, IL17F

Caption: A. Signaling via IL-17A and IL-17F promote mesenchymal stem cells (MSC) to undergo osteoblastogenesis and simulataneously inhibit adipogenesis Thus, the absence of IL-17RA may limit osteoblast development and drive accelerated bone turnover during OVX. B. Leptin can limit osteogenesis through a central pathway from the hypothalamus. By inhibiting leptin expression, IL-17 may aid in limiting bone turnover during OVX. In IL-17RAKO mice, bone loss is thus enhanced.
Paper: A Bone-Protective Role for IL-17 Receptor Signaling in Ovariectomy-Induced Bone Loss. Jaya Goswami, et al. Eur J Immunol. ;39(10):2831-2839. PMC2811493, Figure 5
Pathway figure: A Bone-Protective Role for IL-17 Receptor Signaling in Ovariectomy-Induced Bone Loss
